Regulator: PCGF2 (polycomb group ring finger 2)
Species: Homo sapiens
Database: CollecTRI2
Regulator class: DNA-binding transcription factor
Content: signed links from curated resources and from text mining of abstracts (ExTRI2); counts in brackets are statements of an increase or a decrease

Activated targets (7):
- IL17F (interleukin 17F): ExTRI2; PMID 21674483
- HES1 (hes family bHLH transcription factor 1): ExTRI2 (4 up, 0 down); PMID 15728456
- HOXA7 (homeobox A7): ExTRI2, TRRUST, DoRothEA_A (2 up, 4 down); PMID 22085718
- IL17A (interleukin 17A): ExTRI2 (3 up, 0 down); PMID 21674483
- PGR (progesterone receptor): ExTRI2 (2 up, 0 down); PMID 36407101, 25822021
- PTEN (phosphatase and tensin homolog): ExTRI2; PMID 21602890
- RNF2 (ring finger protein 2): ExTRI2; PMID 18076574

Repressed targets (22):
- ESR1 (estrogen receptor 1): ExTRI2 (2 up, 1 down); PMID 25822021
- AKT1 (AKT serine/threonine kinase 1): ExTRI2 (0 up, 4 down); PMID 20170541, 17545584, 18519679
- CCND1 (cyclin D1): ExTRI2; PMID 18519679
- ZEB2 (zinc finger E-box binding homeobox 2): ExTRI2, TRRUST (0 up, 5 down); PMID 23474752
- RANGAP1 (Ran GTPase activating protein 1): ExTRI2; PMID 18706886, 27030546
- TP53 (tumor protein p53): ExTRI2; PMID 18076574
- HOXD4 (homeobox D4): ExTRI2; PMID 16757478
- MYC (MYC proto-oncogene, bHLH transcription factor): ExTRI2 (2 up, 3 down); PMID 17151361, 17145810, 20697353, 31186712, 20717685
- CCND2 (cyclin D2): ExTRI2 (0 up, 2 down); PMID 9806630, 16182291
- CXCR4 (C-X-C motif chemokine receptor 4): ExTRI2; PMID 11750047
- CDC25A (cell division cycle 25A): ExTRI2; PMID 9806630
- ZEB1 (zinc finger E-box binding homeobox 1): ExTRI2, TRRUST (0 up, 5 down); PMID 23474752
- UBE2I (ubiquitin conjugating enzyme E2 I): ExTRI2 (0 up, 2 down); PMID 27030546
- HSF2 (heat shock transcription factor 2): ExTRI2 (0 up, 2 down); PMID 27030546, 18211895
- HIF1A (hypoxia inducible factor 1 subunit alpha): ExTRI2 (0 up, 3 down); PMID 21602890
- VEGFA (vascular endothelial growth factor A): ExTRI2; PMID 21602890
- CDKN2A (cyclin dependent kinase inhibitor 2A): ExTRI2 (2 up, 2 down); PMID 17145810, 30728349, 14560011, 18076574, 19636380, 20170541
- REG1B (regenerating family member 1 beta): ExTRI2; PMID 28780076
- BMI1 (BMI1 proto-oncogene, polycomb ring finger): ExTRI2 (1 up, 13 down); PMID 17151361, 17545584, 22954590, 20170541, 18076574
- HOXB4 (homeobox B4): ExTRI2 (0 up, 2 down); PMID 15183898
- CDH1 (cadherin 1): ExTRI2 (2 up, 1 down); PMID 23474752
- JAG1 (jagged canonical Notch ligand 1): ExTRI2; PMID 22954590

Targets with no sign in the literature, given a positive sign by the database's default rules (11):
- CDK4 (cyclin dependent kinase 4): ExTRI2; PMID 18519679
- ANGPTL2 (angiopoietin like 2): ExTRI2; PMID 20801102
- KDR (kinase insert domain receptor): ExTRI2; PMID 20801102
- CCR9 (C-C motif chemokine receptor 9): ExTRI2; PMID 11750047
- IFNG (interferon gamma): ExTRI2; PMID 21624129, 18285333
- IL4 (interleukin 4): ExTRI2; PMID 18285333
- CLDN5 (claudin 5): ExTRI2; PMID 20801102
- STAT3 (signal transducer and activator of transcription 3): ExTRI2; PMID 28780076
- CDK2 (cyclin dependent kinase 2): ExTRI2; PMID 18519679
- PRC1 (protein regulator of cytokinesis 1): ExTRI2; PMID 26340528
- NR4A1 (nuclear receptor subfamily 4 group A member 1): ExTRI2; PMID 25822021
